Activation of PPARγ
Key event 1507, AOP-Wiki

Level of organisation: Molecular
Upstream events: Aryl hydrocarbon receptor（AhR）activation
Downstream events: Increased , Fatty acid synthesis and transport; Decrease, Fatty acid β-oxidation

Part of:
- Binding and activation of AhR/PPARγ lead to lipid metabolism disorders (AOP 646, as molecular initiating event)